Reaction: PMF (MNXM01) [side 1] + hydrogencarbonate (MNXM1094693) [side 1] = PMF (MNXM01) [side 2] + hydrogencarbonate (MNXM1094693) [side 2]
Mass and charge balanced. Transport between compartments.

The same reaction in each source database:
- BiGG: H+ [chloroplast] + Bicarbonate [chloroplast] = H+ [cytosol] + Bicarbonate [cytosol]
- BiGG: H+ [cytosol] + Bicarbonate [cytosol] = H+ [extracellular] + Bicarbonate [extracellular]
- BiGG: H+ [mitochondrion] + Bicarbonate [mitochondrion] = H+ [cytosol] + Bicarbonate [cytosol]
- ModelSEED: H+ [inside] + H2CO3 [inside] = H+ [outside] + H2CO3 [outside]
- ModelSEED: H+ [outside] + H2CO3 [outside] = H+ [inside] + H2CO3 [inside]

Names: Hco3 transport, chloroplast; Hco3 transport; Hco3 transport, mitochondria; hco3 transport, chloroplast; R_HCO3(h)thi; hco3 transport; R_HCO3(h)ti; hco3 transport, mitochondria; R_HCO3(h)tmi

Source identifiers: BiGG HCO3_h_thi, BiGG HCO3_h_ti, BiGG HCO3_h_tmi, ModelSEED rxn34228, ModelSEED rxn34229, ModelSEED rxn34230
MetaNetX MNXR100575
